SynGO synapse annotation of Adcyap1
GO-CAM causal activity model. Organism: Rattus norvegicus.
Rationale: "Pituitary adenylate cyclase-activating polypeptide (PACAP) is a member of the secretin/glucagon/VIP family of peptides." Figure 3: Electron micrographs of rat paraventricular nucleus (PVN) showed PACAP (gene ADCYAP1) localized to presynaptic terminals, where staining is observed in some large dense code vesicles.. Experimental description: "Adult, male Sprague-Dawley rats were used for this study"

Annotated activities:
1. activity of Adcyap1 [PMID 9792613]
   occurs in: neuronal dense core vesicle lumen (part of hypothalamus) [PMID 9792613]

Gene products: Adcyap1